MNXR179550: RXN0-363

Reaction: xanthosine + H2O = xanthine + beta-D-ribopyranose
Mass and charge balanced.

The same reaction in each source database:
- ModelSEED rxn30981 (RXN0-363; reac_1150): H2O + Xanthosine = XAN + Ribose
